Reaction: 2-oxoglutarate (MNXM1368744) + ORNITHINE-LIPIDS (MNXM732252) + O2 (MNXM735438) = CO2 (MNXM13) + succinate (MNXM25) + 2-OH-Ornithine-Lipids (MNXM744165)
Mass and charge balanced.

The same reaction in each source database:
- ModelSEED: O2 + 2-Oxoglutarate + ORNITHINE-LIPIDS = CO2 + Succinate + 2-OH-Ornithine-Lipids

Names: ornithine lipid ester-linked acyl 2-hydroxylase
EC numbers: 1.14.11.58 (ornithine lipid ester-linked acyl 2-hydroxylase)
Source identifiers: ModelSEED rxn46856
MetaNetX MNXR187118
